MNXR183050: reaction in the MetaNetX namespace

Reaction: CMP + GQ1b = CMP-N-acetyl-beta-neuraminate + a ganglioside GT1a (d18:1(4E))
Not balanced or not checked.
Compounds:
- CMP (MNXM1103302; chebi:60377), C9H12N3O8P, charge -2, SMILES NC1=NC(=O)N([C@@H]2O[C@H](COP(=O)([O-])[O-])[C@@H](O)[C@H]2O)C=C1
- GQ1b (MNXM55634; keggG:G03812)
- CMP-N-acetyl-beta-neuraminate (MNXM1103953; chebi:57812), C20H29N4O16P, charge -2, SMILES CC(=O)N[C@H]1[C@H]([C@H](O)[C@H](O)CO)O[C@](OP(=O)([O-])OC[C@H]2O[C@@H](N3C=CC(N)=NC3=O)[C@H](O)[C@@H]2O)(C(=O)[O-])C[C@@H]1O
- a ganglioside GT1a (d18:1(4E)) (MNXM5618; chebi:78447), C78H127N5O47*, charge -3, SMILES [*]C(=O)N[C@@H](CO[C@@H]1O[C@H](CO)[C@@H](O[C@@H]2O[C@H](CO)[C@H](O[C@@H]3O[C@H](CO)[C@H](O)[C@H](O[C@@H]4O[C@H](CO)[C@H](O)[C@H](O[C@]5(C(=O)[O-])C[C@H](O)[C@@H](NC(C)=O)[C@H]([C@H](O)[C@@H](CO)O[C@]6(C(=O)[O-])C[C@H](O)[C@@H](NC(C)=O)[C@H]([C@H](O)[C@H](O)CO)O6)O5)[C@H]4O)[C@H]3NC(C)=O)[C@H](O[C@]3(C(=O)[O-])C[C@H](O)[C@@H](NC(C)=O)[C@H]([C@H](O)[C@H](O)CO)O3)[C@H]2O)[C@H](O)[C@H]1O)[C@H](O)/C=C/CCCCCCCCCCCCC

The same reaction in each source database:
- ModelSEED rxn39583: CMP-N-acetylneuraminate + GT1a = CMP + GQ1b
